marcksl1b (ZFIN:ZDB-GENE-040426-2315)
GO-CAM causal activity model. Organism: Danio rerio.

Annotated activities:
- marcksl1b acts causally upstream of or within cartilage development [mutant phenotype: PMID 27554589]
- marcksl1b acts causally upstream of or within central nervous system development [mutant phenotype: PMID 27554589]
- marcksl1b acts causally upstream of or within neural retina development [mutant phenotype: PMID 27554589]